Protein: ALKBH5 (alkB homolog 5, RNA demethylase)
Organism: Homo sapiens
Source: PhosphoSitePlus regulatory sites
Protein type: DEMETHYLASE; DNA repair, damage; Demethylase; EC 1.14.11.-; Membrane protein, integral; Oxidoreductase; RNA-binding
UniProt: Q6P6C2

Modified sites with a known effect (3):
- K57 ubiquitylation: PYPVSGAkRKYQEDS | function: protein degradation | process: cell motility, inhibited | note: USP9X deubiquitinates and stabilizes ALKBH5, ALKBH5-K57R resist USP9X depletion-induced reduction in cellular growth | PMID 37454738
- K132 acetylation: DRAPLRNkYFFGEGY | domain 2OG-FeII_Oxy_2 | function: enzymatic activity, induced | PMID 32989163
- K235 acetylation: FGCKFQFkPIRVSEP | domain 2OG-FeII_Oxy_2 | function: molecular association, regulation | process: carcinogenesis, induced | protein binding: PSPC1 (induced) | note: facilitating the binding of ALKBH5 to RNA m6A to reduce RNA m6A levels | PMID 37369679
